Reaction: 2-methyl-cis-aconitate = 2-methyl-trans-aconitate
Mass and charge balanced.
Compounds:
- 2-methyl-cis-aconitate (MNXM1792; chebi:57872), C7H5O6, charge -3, SMILES C/C(C(=O)[O-])=C(\CC(=O)[O-])C(=O)[O-]
- 2-methyl-trans-aconitate (MNXM5311; chebi:58915), C7H5O6, charge -3, SMILES C/C(C(=O)[O-])=C(/CC(=O)[O-])C(=O)[O-]

The same reaction in each source database:
- KEGG: 2-Methyl-trans-aconitate <=> (Z)-But-2-ene-1,2,3-tricarboxylate
- MetaCyc: 2-methyl-trans-aconitate => cis-2-methylaconitate
- Rhea: 2-methyl-trans-aconitate = 2-methyl-cis-aconitate
- ModelSEED: 2-methyl-trans-aconitate = cis-2-Methylaconitate

Names: 2-methylaconitate isomerase; RXN-8977.c
EC numbers: 5.3.3.-
Source identifiers: KEGG R11264, MetaCyc RXN-8977, Rhea 37751, ModelSEED rxn25278
MetaNetX MNXR114562
